Signaling by GSK3beta mutants

Organism: Homo sapiens
Source: Reactome R-HSA-5339716

GSK3beta is subject to in-frame missplicing in CML stem cells resulting in the production of mutant protein that lacks the AXIN and FRAT binding domains. Cells containing this mutant GSK3beta show elevated levels of nuclear beta-catenin and enhanced TCF-dependent reporter activity (Jamieson et al, 2008; Abrahamsson et al, 2009).
Evidence (PubMed): 15306667, 19237556

Part of: Signaling by WNT in cancer

Steps:

1. Misspliced GSK3beta mutants stabilize beta-catenin levels
Inputs: pS45-beta-catenin:p-Axin:GSK3 del304-316:CK1alpha:APC:PP2A:AMER1 complex
Location: cytosol
GSK3beta mRNA is subject to aberrant splicing in stem cells in chronic myeloid leukemia. Missplicing leads to in-frame deletion of exons 8 and 9 which encode the FRAT and AXIN binding domains of the protein (Jamieson et al, 2008; Abrahamsson et al, 2009). Cells expressing the mutant GSK3beta have elevated levels of nuclear beta-catenin and high levels of TCF-dependent reporter activity (Jamieson et al, 2008; Abrahamsson et al, 2009). Although it is possible that the defect in the ability of mutant GSK3beta to promote beta-catenin degradation arises from an inability to bind to AXIN and form a functional degradation complex, this has not been formally demonstrated.
Where:
  pS45-beta-catenin:p-Axin:GSK3 del304-316:CK1alpha:APC:PP2A:AMER1 complex = complex of p-AXIN:GSK3 del304-316:CK1alpha:APC:PP2A:AMER1 complex, p-S45 CTNNB1
  p-AXIN:GSK3 del304-316:CK1alpha:APC:PP2A:AMER1 complex = complex of PP2A, GSK3B del304-316, AMER1, CSNK1A1, APC, p-T481,S486,S493-AXIN1
  PP2A = complex of PP2A regulatory subunit B56, PP2A-catalytic subunit C, PP2A-subunit A
  PP2A regulatory subunit B56 = any of PPP2R5A, PPP2R5B, PPP2R5D, PPP2R5C, PPP2R5E
  PP2A-catalytic subunit C = any of PPP2CA, PPP2CB
  PP2A-subunit A = any of PPP2R1A, PPP2R1B
  GSK3B del304-316: with Deletion of residues 304 to 316
  p-T481,S486,S493-AXIN1: with O-phospho-L-threonine at 481, O-phospho-L-serine at 486, O-phospho-L-serine at 493
  p-S45 CTNNB1: with O-phospho-L-serine at 45
Evidence (PubMed): 15306667, 19237556

Participating genes (15): AMER1, APC, AXIN1, CSNK1A1, CTNNB1, GSK3B, PPP2CA, PPP2CB, PPP2R1A, PPP2R1B, PPP2R5A, PPP2R5B, PPP2R5C, PPP2R5D, PPP2R5E